# hsa-miR-20b-5p

Organism: Homo sapiens
Source: miRTarBase
Content: experimentally tested microRNA to target interactions; genes are those of the organism named

Repressed targets with strong evidence (23):
- MYLIP (myosin regulatory light chain interacting protein): Luciferase reporter assay, Western blot;Other; PMID 17575136
- HIF1A (hypoxia inducible factor 1 subunit alpha): qRT-PCR, ELISA, ChIP, Western blot; Luciferase reporter assay, qRT-PCR, Western blot (site GCACUUU); PMID 20232316, 26612965
- PTEN (phosphatase and tensin homolog): Luciferase reporter assay; Luciferase reporter assay, qRT-PCR (site gattaataaagATG-GCACTTTc, ctGCTTGTTGTTTGCGCATTTTt); Luciferase reporter assay, HITS-CLIP, qRT-PCR, westernblotting (site GGATTAATAAAGATGGCACTTTC); PMID 25364498, 23945289, 32380791
- RB1 (RB transcriptional corepressor 1): PAR-CLIP, luciferasereporterassay, westernblotting, qrt-pcr; PMID 32622332
- WNT9B (Wnt family member 9B): Luciferase reporter assay, Western blotting, qRT-PCR (site CCUGGCAUUUGUAAAGCACUUUG); PMID 31867895
- ARID4B (AT-rich interaction domain 4B): Luciferase reporter assay, Western blot;Other; PMID 17575136
- BAMBI (BMP and activin membrane bound inhibitor): Luciferase reporter assay, qRT-PCR (site CTGCTGGACAGGAGCACTTTA, CTGCTGGACAGGACCGCGTTA); Luciferase reporter assay, qRT-PCR, Other, westernblotting; Luciferase reporter assay, qRT-PCR, Other, westernblotting (site UUCUGCUGGACAGGAGCACUUUA); PMID 21042576, 25898012, 31636010
- EPHB4 (EPH receptor B4): Luciferase reporter assay (site GUGCCCCGCUGGAUUGCACUUUG); PMID 22438230
- RB1CC1 (RB1 inducible coiled-coil 1): Luciferase reporter assay (site UAAUCAGCAAUCUUCAAAAGCACUUUC, UAAUCAGCAAUCUUCAAUUCGUGAAA); PMID 26829385
- BRCA1 (BRCA1 DNA repair associated): Luciferase reporter assay, qRT-PCR (site acGCCTGTAATCCCAGCACTTTg); PMID 23945289
- PPARG (peroxisome proliferator activated receptor gamma): Luciferase reporter assay, qRT-PCR (site AGAAATTTACTGTGAAAAAGCATTTTA, AGAAATTTACTGTGAAAAATCATCTTA); PMID 21042576
- VEGFA (vascular endothelial growth factor A): ELISA, Luciferase reporter assay (site AGACTCTGCGCAGAGCACTTTG); Luciferase reporter assay, qRT-PCR, Western blot (site GAGCACUUU); ELISA, Luciferase reporter assay, Other, westernblotting, qrt-pcr (site GAGACUCUGCGCAGAGCACUUUG); PMID 18320040, 26612965, 33469291
- AKT3 (AKT serine/threonine kinase 3): Luciferase reporter assay, qRT-PCR, Western blot; PMID 27421659
- HIPK3 (homeodomain interacting protein kinase 3): Luciferase reporter assay; PMID 17575136
- ESR1 (estrogen receptor 1): Western blot, qRT-PCR, Luciferase reporter assay; PMID 19706389
- EFNB2 (ephrin B2): Luciferase reporter assay (site CAAUUAGGUAGCACAGCACUUUG); PMID 22438230
- CRIM1 (cysteine rich transmembrane BMP regulator 1): Luciferase reporter assay, qRT-PCR (site CAAACAGCCCTTAGCACTTTT, CAAACAGCCCTTAACTCGTTT); PMID 21042576
- STAT3 (signal transducer and activator of transcription 3): qRT-PCR, ELISA, ChIP, Western blot; PMID 20232316
- E2F1 (E2F transcription factor 1): HITS-CLIP, luciferasereporterassay, westernblotting, qrt-pcr, microarray; PMID 32174776
- MAPK9 (mitogen-activated protein kinase 9): Immunoblot, Luciferase reporter assay, qRT-PCR; PMID 23029228
- FZD6 (frizzled class receptor 6): Luciferase reporter assay; PMID 27698350
- CDKN1A (cyclin dependent kinase inhibitor 1A): qRT-PCR, Luciferase reporter assay, Western blot, Reporter assay;Other; qRT-PCR, Luciferase reporter assay, Western blot; PMID 18212054, 20190813
- TP53INP1 (tumor protein p53 inducible nuclear protein 1): PAR-CLIP, luciferasereporterassay, westernblotting, qrt-pcr; PMID 32622332

Tested and not found to be a functional target (1):
- LIMK1 (LIM domain kinase 1): Immunoblot, Luciferase reporter assay, qRT-PCR; PMID 23029228

Weak evidence from CLASH, PMID 23622248 (3):
HDGF, NFATC2IP, PSD3

Weak evidence from HITS-CLIP, PMID 19536157 (11):
- PEA15 (proliferation and apoptosis adaptor protein 15)
- MAPKAPK5 (MAPK activated protein kinase 5)
- ZNF454 (zinc finger protein 454)
- GOLGA2 (golgin A2)
- KLRD1 (killer cell lectin like receptor D1)
- CDIPT (CDP-diacylglycerol--inositol 3-phosphatidyltransferase)
- RFXAP (regulatory factor X associated protein)
- YTHDC1 (YTH N6-methyladenosine RNA binding protein C1)
- FAHD1 (FAH domain containing oxaloacetate decarboxylase 1)
- ZBED1 (zinc finger BED-type containing 1)
- ACOX1 (acyl-CoA oxidase 1)

Weak evidence from HITS-CLIP, PMID 21572407 (2):
- PCNX2 (pecanex 2)
- ARHGAP42 (Rho GTPase activating protein 42)

Weak evidence from HITS-CLIP, PMID 22473208 (351):
RAB22A, NPAT, OCRL, N4BP1, TMEM127, TLCD3A, CCP110, TMEM267, UBE2Q2, BTN3A3, TRAPPC10, ATP2B1, GRPEL2, PTPN4, CCDC137, TOPORS, USP3, ANKRD13C, MLXIP, RPA2, RBM12B, LASP1, UBC, GOLGA1, TANC1,
CRK, ACBD5, FBXO31, ATG2B, FMNL3, PHF6, ANKIB1, MXI1, HAUS8, TMEM167A, GABPB1, TGFBR2, CYLD, POLR3G, EZH1, USP16, ZNF770, TMEM67, EFCAB14, AP1G1, PLEKHO2, CHIC1, PIP4K2C, KLHL20, SESN2,
GNAS, CROT, PIP4K2A, TRIM8, CRTC3, KLHL28, PLXNA1, FAF2, ADD1, TBC1D17, FBXO48, PHLPP2, MINK1, ABHD2, IFNAR1, WEE1, TENT5C, TNKS2, FYCO1, EEIG1, PEAK1, NIPA1, SEC23A, CMPK1, DENND5B,
ZRANB1, ATP6V0E1, RAPGEF4, CPOX, RNF216, SEC16A, POLQ, ARHGEF18, DDHD1, MTMR3, E2F2, IFNAR2, ZNF12, ARHGAP1, RAB11FIP1, PLAGL2, RCCD1, ZNF280C, DYNC1LI2, CHURC1, ARHGEF7, SRSF2, BTN3A2, CCSER2, MED17,
AAK1, SENP1, DUSP18, NCOA3, AKTIP, C9orf40, EIF4G2, SGTB, ARHGAP12, CEP97, PDZD11, C2orf69, TWF1, NFAT5, BRMS1L, HCP5, TRIM32, TMX3, U2SURP, ARAP2, PGM2L1, ACADSB, GLO1, PRNP, GABBR1,
ENTPD7, PNPLA4, GBP3, GBF1, ZNF800, BTBD7, SCAMP5, RABEP1, PARD6B, NCAPD2, SLC35F5, REEP5, MKNK2, TNFAIP1, PKMYT1, NUP35, MICB, PPP1R3B, ITCH, SAMD9L, RAB30, SNTB2, SSH2, PCMTD1, LIMA1,
FOXJ3, ASB1, TMEM123, BNIP2, TMEM64, NABP1, CNOT7, DNAJC27, FEM1C, ZBTB4, REV1, AGO1, PFKP, KIAA1191, SIKE1, SMAD5, REEP3, TSG101, YOD1, FBXO21, SMAD6, TXNIP, ZBTB18, SKI, SAMTOR,
CMTR2, UBR5, KIF23, WDR37, UBFD1, HYCC2, NR2C2, FBXO10, GAK, NRBP1, ARCN1, ZNF597, AGFG2, MIDEAS, SUSD6, MASTL, ARHGAP35, WDR1, RRM2, UXS1, OXR1, ERAP1, ATG14, KATNAL1, MAP3K2,
CFL2, DORIP1, SACS, LPGAT1, BAGE5, GNS, GAB1, SSX2IP, IER3, ETF1, SLK, PPP6C, FEZ2, CD47, NIBAN1, POFUT1, ZBTB33, ORMDL3, PTGES3, FCHO2, MAK16, MAP3K3, ZNF280B, MAP3K14, CAPRIN2,
USP28, CYBRD1, SPOPL, TMBIM6, MTF1, MSMO1, CIT, FAM117B, VDAC1, EEA1, MIMS1, CTSS, SLC16A9, MECP2, ANKRD12, TNRC6A, INPP5F, GIGYF1, SQSTM1, RAB12, CRY2, JAK1, TNFRSF21, ZBTB9, PRR14L,
HIF1AN, TCF4, FRMD6, TPRG1L, PANK3, ALDH9A1, CHAF1A, PRPF4, TTPAL, NHLRC3, PURB, TMEM138, ATG16L1, VPS13C, RSRP1, SOD2, DDX5, EMSY, RUNDC1, TXLNA, ACAP2, GPAM, TADA2B, TRAPPC14, SCAMP2,
BLOC1S3, C6orf120, ANKRD52, PPP3R1, RAB5B, CCL1, LDLR, CEP57, RFXANK, WDR89, NUP98, BMPR2, VTI1A, GRAMD1A, MCL1, RAN, ORAI1, FBXL5, PAFAH1B1, SLAIN2, IQSEC1, SEPTIN2, CLOCK, E2F3, MKRN1,
PTGER4, SACK1D, CAMK2N2, SEMA4B, LAPTM4A, BTN3A1, VCPKMT, NAA50, KPNA2, ARL1, GID4, ZBTB6, CASP2, RPL17, STK17B, ITPKB, DNM1L, TET3, STX6, AFF1, NSD2, MAPK1, LYSMD3, CAMTA1, ZNFX1,
TAX1BP1, CHD9, TMEM245, PIGO, ABCA1, ATL3, ANKFY1, MIDN, LAMC1, PPP1R12B, SUCO, EIF5A2, HECA, HBP1, SLC4A7, USP32, ZBTB7A, VPS26A, KLHL15, ATXN1, ATG2A, E2F5, RBBP7, TGOLN2, M6PR,
FOXK2

Weak evidence from HITS-CLIP, PMID 22927820 (6):
- ENTPD4 (ectonucleoside triphosphate diphosphohydrolase 4)
- SLC35F6 (solute carrier family 35 member F6)
- HAS2 (hyaluronan synthase 2)
- CCDC30 (coiled-coil domain containing 30)
- MTMR9 (myotubularin related protein 9)
- STAC2 (SH3 and cysteine rich domain 2)

Weak evidence from HITS-CLIP, PMID 23313552 (114):
ABCG8, ABHD18, ACOT9, ANKS4B, ASB16, ATP1B3, BCAS4, BHMT2, BKGD, C14orf119, C1orf50, CAPZA2, CCDC125, CCDC198, CCL5, CD28, CEP104, CPS1, CPT1A, CXorf38, DCTN5, DDI2, DNAJB13, DNAJB4, DNAL1,
DRAXIN, EIF2B2, ESR2, F2RL1, FAAP24, FKBP14, FOXRED2, GDF5-AS1, GEMIN8, GNB5, GPRIN3, GTF2H3, GTF2IRD2, GTF2IRD2B, H2BC11, HOOK3, HS3ST1, IRAK4, ISCA2, KCND3, KCNK6, KLF10, KLHL27, LDHD, LGSN,
LINC00598, LRIF1, LRRD1, LY6G5B, MAN2B2, MANEAL, METTL8, MSH3, MTRFR, MYLK3, MYO1F, MYPN, NUDT3, NUGGC, OCIAD1, ORAI2, PARD3, PDE4C, PDHB, PRXL2A, PTGIS, QRFPR, RABGAP1L, RBM41, RFK,
RNF115, RNF19B, RNF34, RPL14, RTN2, SANBR, SERINC1, SF3B3, SH3BP5, SLC1A5, SLC25A33, SLC6A4, SLC7A11, STX4, SUGP1, SYNPO2L, TENT4B, THEM4, TLR7, TMOD3, TNIP3, TRAF3IP2, TRIOBP, TSPAN6, UBE2V2,
UBOX5, VPS53, WWC1, XTBD1, ZBTB25, ZMAT3, ZNF174, ZNF347, ZNF426, ZNF446, ZNF578, ZNF665, ZNF7, ZYG11A

Weak evidence from HITS-CLIP, PMID 23706177 (6):
- ABI2 (abl interactor 2)
- N4BP2L2 (NEDD4 binding protein 2 like 2)
- RAB42 (RAB42, member RAS oncogene family)
- RMND1 (required for meiotic nuclear division 1 homolog)
- ZNF785 (zinc finger protein 785)
- WDR73 (WD repeat domain 73)

Weak evidence from HITS-CLIP, PMID 23824327 (35):
APOH, ATAT1, BRI3BP, C15orf40, CBX5, CBX8, CDIN1, CYB5A, DEGS1, DHODH, ELOC, FAXC, FEM1A, GATAD1, GRK3, GTF2H2C, H2BC8, HIP1, ICA1L, KIAA0232, LIAS, LSM3, MELK, MFSD2A, OSTM1,
PAK6, PNRC1, POLM, POLR3F, RANGAP1, SPCS1, SPIB, SRCAP, TM4SF5, WDR53

Weak evidence from HITS-CLIP, PMID 24906430 (3):
PRKCB MYH9 PIWIL2

Weak evidence from HITS-CLIP, PMID 27418678 (11):
- DNAAF10 (dynein axonemal assembly factor 10)
- FAM241A (family with sequence similarity 241 member A)
- MRPS10 (mitochondrial ribosomal protein S10)
- MPPE1 (metallophosphoesterase 1)
- C17orf75 (chromosome 17 open reading frame 75)
- ZNF786 (zinc finger protein 786)
- OLAH (oleoyl-ACP hydrolase)
- SON (SON DNA and RNA binding protein)
- LRRC58 (leucine rich repeat containing 58)
- SP2 (Sp2 transcription factor)
- DCPH1 (damage control phosphatase 1)

Weak evidence from Immunoblot, Immunoprecipitaion, qRT-PCR, PMID 26166554 (2):
CDK6 CDK2

Weak evidence from Immunohistochemistry, Microarray, qRT-PCR, PMID 20926598 (1):
- MUC17 (mucin 17, cell surface associated)

Weak evidence from PAR-CLIP, HITS-CLIP, PMID 21572407 (4):
CERCAM, USP48, ACSL4, ULK1

Weak evidence from PAR-CLIP, PMID 20371350 (35):
AGMAT, BICD2, C18orf32, CAV1, CCDC6, CCDC71L, CEP43, CKAP2, CLIP4, COX6B1, DCAF8, DSPP, EIF4A2, F2R, GPR137B, HMGB2, ITGB1, KCNB1, KDM6B, LRP12, LRPAP1, NKIRAS1, OTUD4, PRRG4, RACGAP1,
RPL17-C18orf32, RPRD2, RRAS2, RUNX3, SESN3, SNAP47, TSKU, ZBTB37, ZNF35, ZNF354B

Weak evidence from PAR-CLIP, PMID 21572407 (71):
- ARSJ (arylsulfatase family member J)
- CBX1 (chromobox 1)
- CLIC4 (CLIC family member 4)
- CSDE1 (cold shock domain containing E1)
- DIS3L (DIS3 like exosome 3'-5' exoribonuclease)
- DNAJC28 (DnaJ heat shock protein family (Hsp40) member C28)
- DYRK2 (dual specificity tyrosine phosphorylation regulated kinase 2)
- EGLN3 (egl-9 family hypoxia inducible factor 3)
- EIF2S1 (eukaryotic translation initiation factor 2 subunit alpha)
- ENPP5 (ectonucleotide pyrophosphatase/phosphodiesterase family member 5)
- EPHA4 (EPH receptor A4)
- F2RL3 (F2R like thrombin or trypsin receptor 3)
- FAM89A (family with sequence similarity 89 member A)
- FEM1B (fem-1 homolog B)
- FICD (FIC domain protein adenylyltransferase)
- FJX1 (four-jointed box kinase 1)
- FMNL2 (formin like 2)
- FOXC1 (forkhead box C1)
- FOXJ2 (forkhead box J2)
- FRS2 (fibroblast growth factor receptor substrate 2)
- GDF11 (growth differentiation factor 11)
- GNPTAB (N-acetylglucosamine-1-phosphate transferase subunits alpha and beta)
- H2BC5 (H2B clustered histone 5)
- HOXD11 (homeobox D11)
- HSPA4L (heat shock protein family A (Hsp70) member 4 like)
- ISOC1 (isochorismatase domain containing 1)
- LEPROT (leptin receptor overlapping transcript)
- LUZP2 (leucine zipper protein 2)
- MAVS (mitochondrial antiviral signaling protein)
- MCC (MCC regulator of Wnt signaling pathway)
- MOSMO (modulator of smoothened)
- PHAF1 (phagophore assembly factor 1)
- PLRG1 (pleiotropic regulator 1)
- PLS1 (plastin 1)
- POLR3A (RNA polymerase III subunit A)
- PPP6R3 (protein phosphatase 6 regulatory subunit 3)
- PRKACB (protein kinase cAMP-activated catalytic subunit beta)
- PTPDC1 (protein tyrosine phosphatase domain containing 1)
- PVR (PVR cell adhesion molecule)
- RAB10 (RAB10, member RAS oncogene family)
- RAP2C (RAP2C, member of RAS oncogene family)
- RGMB (repulsive guidance molecule BMP co-receptor b)
- RHOC (ras homolog family member C)
- RLIM (ring finger protein, LIM domain interacting)
- RORA (RAR related orphan receptor A)
- RPF2 (ribosome production factor 2 homolog)
- RRN3 (RNA polymerase I transcription factor RRN3)
- RUFY2 (RUN and FYVE domain containing 2)
- SAMD12 (sterile alpha motif domain containing 12)
- SAMD8 (sterile alpha motif domain containing 8)
- SCD (stearoyl-CoA desaturase)
- SH3GLB1 (SH3 domain containing GRB2 like, endophilin B1)
- SIK1 (salt inducible kinase 1)
- SLC25A44 (solute carrier family 25 member 44)
- SLC25A46 (solute carrier family 25 member 46)
- SLC5A3 (solute carrier family 5 member 3)
- SMOC1 (SPARC related modular calcium binding 1)
- SOCS7 (suppressor of cytokine signaling 7)
- STK11IP (serine/threonine kinase 11 interacting protein)
- TCF7L2 (transcription factor 7 like 2)
- TMEM100 (transmembrane protein 100)
- TMEM200C (transmembrane protein 200C)
- TRAPPC2 (trafficking protein particle complex subunit 2)
- UBXN2A (UBX domain protein 2A)
- WASL (WASP like actin nucleation promoting factor)
- WIPF2 (WAS/WASL interacting protein family member 2)
- XIAP (X-linked inhibitor of apoptosis)
- YWHAZ (tyrosine 3-monooxygenase/tryptophan 5-monooxygenase activation protein zeta)
- ZNF107 (zinc finger protein 107)
- ZNF681 (zinc finger protein 681)
- ZNF805 (zinc finger protein 805)

Weak evidence from PAR-CLIP, PMID 22012620 (39):
- ABHD15 (abhydrolase domain containing 15)
- ADAT2 (adenosine deaminase tRNA specific 2)
- CLEC12B (C-type lectin domain family 12 member B)
- DNAJB6 (DnaJ heat shock protein family (Hsp40) member B6)
- DPYSL2 (dihydropyrimidinase like 2)
- EIF4H (eukaryotic translation initiation factor 4H)
- ELAVL2 (ELAV like RNA binding protein 2)
- EXO5 (exonuclease 5)
- FBXL7 (F-box and leucine rich repeat protein 7)
- FHDC1 (FH2 domain containing 1)
- HMBOX1 (homeobox containing 1)
- KCNJ8 (potassium inwardly rectifying channel subfamily J member 8)
- KLF3 (KLF transcription factor 3)
- KMT2B (lysine methyltransferase 2B)
- KMT5B (lysine methyltransferase 5B)
- MTPAP (mitochondrial poly(A) polymerase)
- NME6 (NME/NM23 nucleoside diphosphate kinase 6)
- PRKAR1A (protein kinase cAMP-dependent type I regulatory subunit alpha)
- RNASEH1 (ribonuclease H1)
- RPS6KA5 (ribosomal protein S6 kinase A5)
- SALL3 (spalt like transcription factor 3)
- SERF1A (small EDRK-rich factor 1A)
- SERF1B (small EDRK-rich factor 1B)
- SPTLC2 (serine palmitoyltransferase long chain base subunit 2)
- TBL1XR1 (TBL1X/Y related 1)
- TIMM17A (translocase of inner mitochondrial membrane 17A)
- TIPE1 (TNF alpha induced protein 8 like 1)
- TMEM131L (transmembrane 131 like)
- TMEM196 (transmembrane protein 196)
- TNFRSF10B (TNF receptor superfamily member 10b)
- TPK1 (thiamin pyrophosphokinase 1)
- TXK (TXK tyrosine kinase)
- UNK (unk zinc finger)
- XIRP2 (xin actin binding repeat containing 2)
- ZMYM1 (zinc finger MYM-type containing 1)
- ZNF264 (zinc finger protein 264)
- ZNF385A (zinc finger protein 385A)
- ZNF532 (zinc finger protein 532)
- ZNF93 (zinc finger protein 93)

Weak evidence from PAR-CLIP, PMID 22100165 (17):
LLPH, WNK3, SLCO5A1, ATAD2, TMEM9B, SREK1IP1, VPS50, ITGA2, EMC1, CADM2, TSR1, PFKFB2, A1CF, SORCS2, NPNT, NRIP3, CEP170

Weak evidence from PAR-CLIP, PMID 22291592 (1):
- MORC1 (MORC family CW-type zinc finger 1)

Weak evidence from PAR-CLIP, PMID 23446348 (84):
ACTR2, ACVR1B, AGO3, BCL2L2, BMP8B, BTF3L4, BTG3, CAVIN1, CENPQ, CEP72, CNKSR3, COX19, CRCP, CREB1, CRISPLD2, CYCS, DCTN6, DENND11, DNAJC10, DNTTIP2, EFCAB11, ELK4, EPS15L1, FNBP1L, FOXK1,
FXYD5, FZD9, GINS4, GPR155, GRK7, HMGB1, HNRNPR, HYPK, KCNA7, KCNMB1, KIF6, KLHL36, LZIC, MARCHF6, MDM2, MED16, MED18, MFN1, MFSD8, MIXL1, MORF4L1, NACC2, NAGK, NARS1, NEK8,
NR2F6, NUFIP2, PCBP2, PCLAF, PDPK1, PHTF2, PKNOX1, POLR1B, PRIM1, QKI, QSOX1, RBM20, RESF1, REST, RRAGD, SERF2, SLC28A1, SMAD4, SOCS5, SP4, TMEM134, TMEM242, TMEM38A, TNRC6B, TTC9,
WSB1, YIPF4, ZC3H12C, ZNF180, ZNF202, ZNF417, ZNF514, ZNF682, ZNF780A

Weak evidence from PAR-CLIP, PMID 23592263 (71):
- ADAR (adenosine deaminase RNA specific)
- AKAP11 (A-kinase anchoring protein 11)
- AKR7A2 (aldo-keto reductase family 7 member A2)
- ANKH (ANKH inorganic pyrophosphate transport regulator)
- ANKRD33B (ankyrin repeat domain 33B)
- ANKRD50 (ankyrin repeat domain 50)
- ATXN7L3B (ataxin 7 like 3B)
- B2M (beta-2-microglobulin)
- BBX (BBX high mobility group box domain containing)
- BCL2L11 (BCL2 like 11)
- BMP2 (bone morphogenetic protein 2)
- BSCL2 (BSCL2 lipid droplet biogenesis associated, seipin)
- BTG2 (BTG anti-proliferation factor 2)
- BZW1 (basic leucine zipper and W2 domains 1)
- CABLES1 (Cdk5 and Abl enzyme substrate 1)
- CAPN15 (calpain 15)
- CCND1 (cyclin D1)
- CHSY1 (chondroitin sulfate synthase 1)
- CNOT4 (CCR4-NOT transcription complex subunit 4)
- CNOT6L (CCR4-NOT transcription complex subunit 6 like)
- COIL (coilin)
- CSNK1A1 (casein kinase 1 alpha 1)
- DUSP2 (dual specificity phosphatase 2)
- ERGIC2 (ERGIC and golgi 2)
- F3 (coagulation factor III, tissue factor)
- FHIP2A (FHF complex subunit HOOK interacting protein 2A)
- FOXQ1 (forkhead box Q1)
- GPR157 (G protein-coupled receptor 157)
- HMGB3 (high mobility group box 3)
- HSPA8 (heat shock protein family A (Hsp70) member 8)
- ICMT (isoprenylcysteine carboxyl methyltransferase)
- KIAA0513 (KIAA0513)
- KLF6 (KLF transcription factor 6)
- KRT10 (keratin 10)
- LPAR2 (lysophosphatidic acid receptor 2)
- MLLT1 (MLLT1 super elongation complex subunit)
- MYO1D (myosin ID)
- NETO2 (neuropilin and tolloid like 2)
- NFIB (nuclear factor I B)
- NIN (ninein)
- PDGFB (platelet derived growth factor subunit B)
- PDRG1 (p53 and DNA damage regulated 1)
- PITPNA (phosphatidylinositol transfer protein alpha)
- POFUT3 (protein O-fucosyltransferase 3)
- PRICKLE4 (prickle planar cell polarity protein 4)
- PTGFRN (prostaglandin F2 receptor inhibitor)
- PTP4A1 (protein tyrosine phosphatase 4A1)
- PXK (PX domain containing serine/threonine kinase like)
- RPS27A (ribosomal protein S27a)
- SEMA7A (semaphorin 7A (JohnMiltonHagen blood group))
- SGMS1 (sphingomyelin synthase 1)
- SGPL1 (sphingosine-1-phosphate lyase 1)
- SHOC2 (SHOC2 leucine rich repeat scaffold protein)
- SLC22A23 (solute carrier family 22 member 23)
- SLC30A1 (solute carrier family 30 member 1)
- SLC30A7 (solute carrier family 30 member 7)
- SMIM13 (small integral membrane protein 13)
- SOX4 (SRY-box transcription factor 4)
- SPRED1 (sprouty related EVH1 domain containing 1)
- TFAM (transcription factor A, mitochondrial)
- TPM4 (tropomyosin 4)
- TRIP10 (thyroid hormone receptor interactor 10)
- UGCG (UDP-glucose ceramide glucosyltransferase)
- WAC (WW domain containing adaptor with coiled-coil)
- ZBTB5 (zinc finger and BTB domain containing 5)
- ZDHHC20 (zDHHC palmitoyltransferase 20)
- ZFYVE21 (zinc finger FYVE-type containing 21)
- ZFYVE26 (zinc finger FYVE-type containing 26)
- ZFYVE9 (zinc finger FYVE-type containing 9)
- ZNF652 (zinc finger protein 652)
- ZNF70 (zinc finger protein 70)

Weak evidence from PAR-CLIP, PMID 24398324 (10):
DNAJB9, GATA6, TRIM37, SKIL, MAPRE3, ACER2, PPP1R15B, LAMTOR1, MAP7, C3orf38

Weak evidence from PAR-CLIP, PMID 26701625 (8):
DCBLD2, EREG, GPR183, MICOS10-NBL1, NBL1, PLEKHM1, RAB3IP, SYNJ2BP

Weak evidence from PAR-CLIP, PMID 27292025 (9):
- ISY1 (ISY1 spliceosome associated protein)
- DPP9 (dipeptidyl peptidase 9)
- PMAIP1 (phorbol-12-myristate-13-acetate-induced protein 1)
- DSTYK (dual serine/threonine and tyrosine protein kinase)
- KPNA6 (karyopherin subunit alpha 6)
- NR3C1 (nuclear receptor subfamily 3 group C member 1)
- TRIM65 (tripartite motif containing 65)
- SESN1 (sestrin 1)
- SLC12A6 (solute carrier family 12 member 6)
